Ortholog: runt-related transcription factor
KEGG ortholog K09280
Symbol: RUNXA_B

## Genes in model organisms
  Drosophila melanogaster (fruit fly): RunxA, RunxB
